Caption: Schematic diagram of the intracellular signaling pathway following sequential treatment with celecoxib and bortezomib in human colorectal cancer cells. The expression of p53 is required for ER stress-mediated Ca2+ translocation to promote autophagy-associated cell death following the sequential treatment with celecoxib and bortezomib. The consecutive treatment of colon cancer cells with celecoxib and bortezomib also enhances autophagy-associated cell death in p53−/− colon cancer cells. ER, endoplasmic reticulum; JNK, c-Jun N-terminal kinase; p38 MAPK, p38 mitogen-activated protein kinase; LAMP1, lysosomal-associated membrane protein 1; LC3-I/II, microtubule-associated protein 1A/1B-light chain 3.
Paper: Sequential treatment with celecoxib and bortezomib enhances the ER stress-mediated autophagy-associated cell death of colon cancer cells. Ga-Bin Park, et al. Oncol Lett. 2018 Oct;16(4):4526-4536. PMC6126195, F8
Pathway figure: Intracellular signaling pathway following sequential treatment with celecoxib and bortezomib in human colorectal cancer cells
